Organism: Mus musculus

Ligands in cell-cell communication lists:
- Ptn (Pleiotrophin): listed by Baccin 2020, Cain 2020, CellTalkDB, ConnectomeDB2025, Ding 2016, LIANA mouse consensus, NicheNet v1, OmniPath ligrecextra, Skelly 2018; inferred from the human pair; GrowthFactor; secreted ligand; curators' verdict: incorrect; PMID 22839765, 9660874, 16713569, 26198319
- Tnc (Tenascin): listed by Baccin 2020, Cain 2020, ConnectomeDB2025, LIANA mouse consensus, NicheNet v1, OmniPath ligrecextra, Skelly 2018; inferred from the human pair; predicted; ecm ligand; curators' verdict: incorrect; PMID 11313993
- Mdk (Midkine): listed by Cain 2020, Ding 2016, NicheNet v1, OmniPath ligrecextra, Skelly 2018; PMID 16713569
- Cntn1 (Contactin-1): listed by ConnectomeDB2025, Ding 2016, NicheNet v1; inferred from the human pair; predicted; PMID 9049255
- Vegfa (Vascular endothelial growth factor A, long form): listed by CellTalkDB, NicheNet v1; predicted; PMID 26924457
- Cdh2 (Cadherin-2): listed by NicheNet v1; predicted
- Cdh5 (Cadherin-5): listed by NicheNet v1; predicted
- Cntnap1 (Contactin-associated protein 1): listed by NicheNet v1; predicted
- Ctnnb1 (Catenin beta-1): listed by Ding 2016
- F11r (Junctional adhesion molecule A): listed by NicheNet v1; predicted

Receptor: Ptprb
Protein name: Receptor-type tyrosine-protein phosphatase beta